Kinetic measurements of one enzymatic reaction
Homo sapiens: 11beta-hydroxysteroid dehydrogenase (EC 1.1.1.146).
  - forward direction; rate law Michaelis-Menten; pH 7.4, 37 °C; Vmax 3.056e-10 ± 8.333e-11 mol s^-1 g^-1, Vmax/Km(Corticosterone) 0.001 s^-1 g^-1, concentration(Corticosterone) 5e-10 to 2.5e-06 M, concentration(NADP+) 0.0005 M, Km(Corticosterone) 3.05e-07 ± 4.8e-08 M
  - forward direction; rate law Michaelis-Menten; 37 °C; Vmax 1.25e-10 ± 3.056e-11 mol s^-1 g^-1, Km(Corticosterone) 1.65e-07 ± 1.2e-08 M, Vmax/Km(Corticosterone) 0.00075 s^-1 g^-1
  - reverse direction; rate law Michaelis-Menten; 37 °C; Vmax/Km(11-Dehydrocorticosterone) 0.00025 s^-1 g^-1, Vmax 1.417e-10 ± 4.444e-11 mol s^-1 g^-1, Km(11-Dehydrocorticosterone) 5.94e-07 ± 1.27e-07 M
Homo sapiens: 11beta-hydroxysteroid dehydrogenase (EC 1.1.1.146), HSD11B1 (P28845). Source: Rapid hepatic metabolism of 7-ketocholesterol by 11beta-hydroxysteroid dehydrogenase type 1: species-specific differences between the rat, human, and hamster enzyme (PMID 14973125).
  - reverse direction; tissue liver; rate law Michaelis-Menten; pH 7.4, 37 °C; concentration(11-Dehydrocorticosterone) 5e-10 to 2.5e-06 M, Vmax/Km(11-Dehydrocorticosterone) 0.00125 s^-1 g^-1, Vmax 3.889e-10 ± 5.556e-11 mol s^-1 g^-1, Km(11-Dehydrocorticosterone) 3.14e-07 ± 4.2e-08 M, concentration(NADPH) 0.0005 M
Mesocricetus auratus: 11beta-hydroxysteroid dehydrogenase (EC 1.1.1.146).
  - forward direction; rate law Michaelis-Menten; pH 7.4, 37 °C; concentration(NADP+) 0.0005 M, Km(Corticosterone) 1.296e-06 ± 1.27e-07 M, concentration(Corticosterone) 5e-10 to 2.5e-06 M, Vmax/Km(Corticosterone) 0.0006389 s^-1 g^-1, Vmax 8.333e-10 ± 3.056e-10 mol s^-1 g^-1
  - forward direction; rate law Michaelis-Menten; 37 °C; Km(Corticosterone) 3.21e-07 ± 4.8e-08 M, Vmax/Km(Corticosterone) 0.001028 s^-1 g^-1, Vmax 3.333e-10 ± 1.111e-10 mol s^-1 g^-1
  - reverse direction; rate law Michaelis-Menten; 37 °C; Vmax 1.556e-10 ± 3.333e-10 mol s^-1 g^-1, Vmax/Km(11-Dehydrocorticosterone) 0.0002222 s^-1 g^-1, Km(11-Dehydrocorticosterone) 7.26e-07 ± 1.18e-07 M
  - forward direction; rate law Michaelis-Menten; pH 7.4, 37 °C; concentration(Corticosterone) 5e-08 to 2.5e-06 M, concentration(NADP+) 0.0004 M, Vmax/Km(Corticosterone) 0.001111 s^-1 g^-1, Vmax 1.333e-09 ± 4.722e-10 mol s^-1 g^-1, Km(Corticosterone) 1.188e-06 ± 2.03e-07 M
Mesocricetus auratus: 11beta-hydroxysteroid dehydrogenase (EC 1.1.1.146), HSD11B1 (Q6R0J2). Source: Rapid hepatic metabolism of 7-ketocholesterol by 11beta-hydroxysteroid dehydrogenase type 1: species-specific differences between the rat, human, and hamster enzyme (PMID 14973125).
  - reverse direction; tissue liver; rate law Michaelis-Menten; pH 7.4, 37 °C; concentration(NADPH) 0.0005 M, concentration(11-Dehydrocorticosterone) 5e-10 to 2.5e-06 M, Km(11-Dehydrocorticosterone) 3.96e-07 ± 8.2e-08 M, Vmax/Km(11-Dehydrocorticosterone) 0.001056 s^-1 g^-1, Vmax 4.167e-10 ± 1.667e-10 mol s^-1 g^-1
  - reverse direction; tissue liver; rate law Michaelis-Menten; pH 7.4, 37 °C; concentration(NADPH) 0.0004 M, Km(11-Dehydrocorticosterone) 4.11e-07 ± 1.01e-07 M, concentration(11-Dehydrocorticosterone) 5e-08 to 2.5e-06 M, Vmax 6.111e-10 ± 3.333e-10 mol s^-1 g^-1, Vmax/Km(11-Dehydrocorticosterone) 0.0015 s^-1 g^-1
Mesocricetus auratus: 11beta-hydroxysteroid dehydrogenase (EC 1.1.1.146), HSD11B1 (Q6R0J2). Source: Purification and characterization of hamster liver microsomal 7alpha-hydroxycholesterol dehydrogenase. Similarity to type I 11beta-hydroxysteroid dehydrogenase (PMID 9632680).
  - forward direction; tissue liver; rate law Michaelis-Menten; pH 7.4, 37 °C; Vmax 3e-06 ± 4.833e-07 mol s^-1 g^-1, Vmax/Km(Corticosterone) 2.55 ± 0.5 l g^-1 s^-1, Km(Corticosterone) 1.2e-06 ± 4e-07 M, concentration(NADP+) 0.0005 M
  - forward direction; tissue liver; inhibited by Carbenoxolone
  - forward direction; tissue liver
Rattus norvegicus: 11beta-hydroxysteroid dehydrogenase (EC 1.1.1.146).
  - forward direction; rate law Michaelis-Menten; pH 7.4, 37 °C; concentration(NADP+) 0.0005 M, Vmax 8.889e-10 ± 1.667e-10 mol s^-1 g^-1, Km(Corticosterone) 1.17e-06 ± 1.36e-07 M, concentration(Corticosterone) 5e-10 to 2.5e-06 M, Vmax/Km(Corticosterone) 0.00075 s^-1 g^-1
  - reverse direction; rate law Michaelis-Menten; 37 °C; Km(11-Dehydrocorticosterone) 6.81e-07 ± 7.5e-08 M, Vmax/Km(11-Dehydrocorticosterone) 0.0002222 s^-1 g^-1, Vmax 1.583e-10 ± 5.833e-11 mol s^-1 g^-1
  - forward direction; rate law Michaelis-Menten; pH 7.4, 37 °C; Vmax/Km(Corticosterone) 0.003361 s^-1 g^-1, concentration(Corticosterone) 5e-08 to 2.5e-06 M, Km(Corticosterone) 1.041e-06 ± 2.12e-07 M, concentration(NADP+) 0.0004 M, Vmax 3.5e-09 ± 8.056e-10 mol s^-1 g^-1
Rattus norvegicus: 11beta-hydroxysteroid dehydrogenase (EC 1.1.1.146), Hsd11b1 (P16232). Source: Rapid hepatic metabolism of 7-ketocholesterol by 11beta-hydroxysteroid dehydrogenase type 1: species-specific differences between the rat, human, and hamster enzyme (PMID 14973125).
  - reverse direction; tissue hepatocyte; rate law Michaelis-Menten; pH 7.4, 37 °C; Vmax 3.889e-10 ± 1.389e-10 mol s^-1 g^-1, Vmax/Km(11-Dehydrocorticosterone) 0.001278 s^-1 g^-1, concentration(NADPH) 0.0005 M, Km(11-Dehydrocorticosterone) 3.07e-07 ± 3.1e-08 M, concentration(11-Dehydrocorticosterone) 5e-10 to 2.5e-06 M
  - forward direction; tissue hepatocyte; rate law Michaelis-Menten; 37 °C; Km(Corticosterone) 3.67e-07 ± 5.2e-08 M, Vmax 2.694e-10 ± 8.333e-11 mol s^-1 g^-1, Vmax/Km(Corticosterone) 0.0007222 s^-1 g^-1
  - reverse direction; tissue liver; rate law Michaelis-Menten; pH 7.4, 37 °C; Vmax 2.139e-09 ± 6.389e-10 mol s^-1 g^-1, concentration(NADPH) 0.0004 M, Vmax/Km(11-Dehydrocorticosterone) 0.005889 s^-1 g^-1, Km(11-Dehydrocorticosterone) 3.63e-07 ± 4e-08 M, concentration(11-Dehydrocorticosterone) 5e-08 to 2.5e-06 M

Reaction: NADP+ + Corticosterone <-> H+ + NADPH + 11-Dehydrocorticosterone (SABIO-RK)
Pathways: Steroid hormone biosynthesis
KEGG Reaction: R03848
MetaNetX Reaction: MNXR148410
Rhea Reaction: 42200